A human gene variant entry

Variations:
* mutations; OmimVar: 602049

Networks:
* Cadherin signaling (nt06549)

Diseases:
* Primary immunodeficiency disease (H01725)

The variant described above: RAC2 mutation
KEGG variant 5880v1, Homo sapiens
Type: Loss of function
Gene: RAC2  ras-related C3 botulinum toxin substrate 2

References:
* Williams DA et al. Dominant negative mutation of the hematopoietic-specific Rho GTPase, Rac2, is associated with a human phagocyte immunodeficiency. Blood 96:1646-54 (2000)
* Alkhairy OK et al. RAC2 loss-of-function mutation in 2 siblings with characteristics of common variable immunodeficiency. J Allergy Clin Immunol 135:1380-4.e1-5 (2015) doi:10.1016/j.jaci.2014.10.039
